Pathway: isopentenyl diphosphate biosynthesis via DXP pathway
Organism: Burkholderia ambifaria (strain ATCC BAA-244 / DSM 16087 / CCUG 44356 / LMG 19182 / AMMD) (Burkholderia cepacia (strain AMMD))

Class: Isoprenoid biosynthesis

Sub-pathway: isopentenyl diphosphate from 1-deoxy-D-xylulose 5-phosphate
Step 1 of 6: 1-deoxy-D-xylulose 5-phosphate reductoisomerase, gene dxr (Bamb_2046), UniProt Q0BE21, EC 1.1.1.267
  1-deoxy-D-xylulose 5-phosphate + NADPH + H(+) => 2-C-methyl-D-erythritol 4-phosphate + NADP(+) [RHEA:13717]
  Cofactors: Mg(2+), Mn(2+)
  Evidence for the pathway: by sequence model
Step 2 of 6: 2-C-methyl-D-erythritol 4-phosphate cytidylyltransferase, gene ispD (Bamb_1931), UniProt Q0BED6, EC 2.7.7.60
  2-C-methyl-D-erythritol 4-phosphate + CTP + H(+) = 4-CDP-2-C-methyl-D-erythritol + diphosphate [RHEA:13429]
  Function: Catalyzes the formation of 4-diphosphocytidyl-2-C-methyl-D-erythritol from CTP and 2-C-methyl-D-erythritol 4-phosphate (MEP).
  Evidence for the pathway: by sequence model
Step 3 of 6: 4-diphosphocytidyl-2-C-methyl-D-erythritol kinase, gene ispE (Bamb_2861), UniProt Q0BBQ6, EC 2.7.1.148
  4-CDP-2-C-methyl-D-erythritol + ATP = 4-CDP-2-C-methyl-D-erythritol 2-phosphate + ADP + H(+) [RHEA:18437]
  Function: Catalyzes the phosphorylation of the position 2 hydroxy group of 4-diphosphocytidyl-2C-methyl-D-erythritol.
  Evidence for the pathway: by sequence model
Step 4 of 6: 2-C-methyl-D-erythritol 2,4-cyclodiphosphate synthase, gene ispF (Bamb_1930), UniProt Q0BED7, EC 4.6.1.12
  4-CDP-2-C-methyl-D-erythritol 2-phosphate = 2-C-methyl-D-erythritol 2,4-cyclic diphosphate + CMP [RHEA:23864]
  Cofactors: a divalent metal cation
  Function: Involved in the biosynthesis of isopentenyl diphosphate (IPP) and dimethylallyl diphosphate (DMAPP), two major building blocks of isoprenoid compounds. Catalyzes the conversion of 4-diphosphocytidyl-2-C-methyl-D-erythritol 2-phosphate (CDP-ME2P) to 2-C-methyl-D-erythritol 2,4-cyclodiphosphate (ME-CPP) with a corresponding release of cytidine 5-monophosphate (CMP).
  Evidence for the pathway: by sequence model
